Fatty acid biosynthesis in Levilactobacillus brevis (strain ATCC 367 / BCRC 12310 / CIP 105137 / JCM 1170 / LMG 11437 / NCIMB 947 / NCTC 947) (Lactobacillus brevis)

Class: Lipid metabolism

Member: Beta-ketoacyl-[acyl-carrier-protein] synthase III, gene fabH (LVIS_0935), UniProt Q03RV2, EC 2.3.1.180
  malonyl-[ACP] + acetyl-CoA + H(+) = 3-oxobutanoyl-[ACP] + CO2 + CoA [RHEA:12080]
  Location: Cytoplasm
  Function: Catalyzes the condensation reaction of fatty acid synthesis by the addition to an acyl acceptor of two carbons from malonyl-ACP. Catalyzes the first condensation reaction which initiates fatty acid synthesis and may therefore play a role in governing the total rate of fatty acid production. Possesses both acetoacetyl-ACP synthase and acetyl transacylase activities. Its substrate specificity determines the biosynthesis of branched-chain and/or straight-chain of fatty acids.
  Evidence for the pathway: by sequence model
